camk2a (ZFIN:ZDB-GENE-051113-72)
GO-CAM causal activity model. Organism: Danio rerio.

Annotated activities:
- camk2a has calcium/calmodulin-dependent protein kinase activity [direct assay: PMID 20925123]
- camk2a acts causally upstream of or within heart jogging [mutant phenotype: PMID 20630945]
- camk2a acts causally upstream of or within protein phosphorylation [direct assay: PMID 20925123]
- camk2a acts causally upstream of or within protein autophosphorylation [mutant phenotype: PMID 20630945]